Reaction: Tryptamine + CYP83A1 <-> Enzyme-ligand complex (SABIO-RK)

Arabidopsis thaliana: enzyme, CYP83A1 (P48421). Source: The involvement of two p450 enzymes, CYP83B1 and CYP83A1, in auxin homeostasis and glucosinolate biosynthesis (PMID 11553739).
  CYP83A1 + Tryptamine => Enzyme-ligand complex